Equation: 4,4-dimethyl-5alpha-cholesta-8,24-dien-3beta-ol + NADP(+) = 4,4-dimethyl-5alpha-cholesta-8,14,24-trien-3beta-ol + NADPH + H(+)
Left side:
- 4,4-dimethyl-5alpha-cholesta-8,24-dien-3beta-ol [14-demethyllanosterol]: CHEBI:18364; formula C29H48O, charge 0; SMILES CC(C)=CCC[C@@H](C)[C@H]1CC[C@H]2C3=C(CC[C@]12C)[C@@]1(C)CC[C@H](O)C(C)(C)[C@@H]1CC3
- NADP(+) [NADP(3−)]: CHEBI:58349; formula C21H25N7O17P3, charge -3; SMILES NC(=O)c1ccc[n+]([C@@H]2O[C@H](COP(=O)([O-])OP(=O)([O-])OC[C@H]3O[C@@H](n4cnc5c(N)ncnc54)[C@H](OP(=O)([O-])[O-])[C@@H]3O)[C@@H](O)[C@H]2O)c1
Right side:
- 4,4-dimethyl-5alpha-cholesta-8,14,24-trien-3beta-ol [4,4-dimethyl-5α-cholesta-8,14,24-trien-3β-ol]: CHEBI:17813; formula C29H46O, charge 0; SMILES CC(C)=CCC[C@@H](C)[C@H]1CC=C2C3=C(CC[C@@]21C)[C@@]1(C)CC[C@H](O)C(C)(C)[C@@H]1CC3
- NADPH [NADPH(4−)]: CHEBI:57783; formula C21H26N7O17P3, charge -4; SMILES NC(=O)C1=CN([C@@H]2O[C@H](COP(=O)([O-])OP(=O)([O-])OC[C@H]3O[C@@H](n4cnc5c(N)ncnc54)[C@H](OP(=O)([O-])[O-])[C@@H]3O)[C@@H](O)[C@H]2O)C=CC1
- H(+) [hydron]: CHEBI:15378; formula H, charge 1; SMILES [H+]
Reaction SMILES (left to right): [H][C@@]12CC[C@]([H])([C@H](C)CCC=C(C)C)[C@@]1(C)CCC1=C2CC[C@@]2([H])C(C)(C)[C@@H](O)CC[C@]12C.NC(=O)C1=CC=C[N+]([C@@H]2O[C@H](COP(=O)([O-])OP(=O)([O-])OC[C@H]3O[C@@H](N4C=NC5=C4N=CN=C5N)[C@H](OP(=O)([O-])[O-])[C@@H]3O)[C@@H](O)[C@H]2O)=C1>>[H][C@@]12CC/C3=C(/CC[C@@]4(C)C3=CC[C@]4([H])[C@H](C)CCC=C(C)C)[C@@]1(C)CC[C@H](O)C2(C)C.NC(=O)C1=CN([C@@H]2O[C@H](COP(=O)([O-])OP(=O)([O-])OC[C@H]3O[C@@H](N4C=NC5=C4N=CN=C5N)[C@H](OP(=O)([O-])[O-])[C@@H]3O)[C@@H](O)[C@H]2O)C=CC1.[H+]
Status: approved, chemically balanced.

Enzymes curated in Swiss-Prot (20 proteins, 17 organisms):
- Bos taurus (Bovine): TM7SF2 (Q8WMV1; experimental; PMID:11784322)
- Homo sapiens (Human): TM7SF2 (O76062; by similarity); LBR (Q14739; experimental; PMID:12618959, PMID:9630650)
- Methylotuvimicrobium alcaliphilum (strain DSM 19304 / NCIMB 14124 / VKM B-2133 / 20Z) (Methylomicrobium alcaliphilum): erg (G4SW86; experimental; PMID:25307054)
- Arabidopsis thaliana (Mouse-ear cress): FK (Q9LDR4; physiological direction right-to-left; curator inference; PMID:10859166, PMID:10859167)
- Ascobolus immersus: ERG3 (P78575)
- Candida albicans (strain SC5314 / ATCC MYA-2876) (Yeast): ERG24 (A0A1D8PIC7; physiological direction right-to-left; curator inference; PMID:11897574)
- Dictyostelium discoideum (Social amoeba): erg24 (Q54PP1)
- Fusarium vanettenii (Neocosmospora pisi): (Q01447)
- Gallus gallus (Chicken): LBR (P23913; by similarity)
- Gibberella zeae (strain ATCC MYA-4620 / CBS 123657 / FGSC 9075 / NRRL 31084 / PH-1) (Wheat head blight fungus) (Fusarium graminearum): ERG24B (I1RF79; curator inference; PMID:23442154); ERG24A (I1RR90; curator inference; PMID:23442154)
- Mus musculus (Mouse): Lbr (Q3U9G9; by similarity); Tm7sf2 (Q71KT5; by similarity)
- Neurospora crassa (strain ATCC 24698 / 74-OR23-1A / CBS 708.71 / DSM 1257 / FGSC 987): erg-3 (P38670)
- Pongo abelii (Sumatran orangutan) (Pongo pygmaeus abelii): LBR (Q5R7H4; by similarity)
- Rattus norvegicus (Rat): Lbr (O08984; by similarity)
- Saccharomyces cerevisiae (strain ATCC 204508 / S288c) (Baker's yeast): ERG24 (P32462; physiological direction right-to-left; curator inference; PMID:8125337)
- Schizosaccharomyces pombe (strain 972 / ATCC 24843) (Fission yeast): erg24 (Q09195; physiological direction right-to-left; by similarity)
- Septoria lycopersici (Tomato leaf spot fungus): ERG3 (O13597)

Literature: PMID:12618959, PMID:11784322, PMID:6444198

Enzyme classification: EC 1.3.1.70, Delta(14)-sterol reductase
Gene Ontology function: GO:0050613 Delta14-sterol reductase activity
Cross-references: Reactome R-HSA-194698.3; Reactome R-HSA-194674.3; MetaCyc RXN66-14; KEGG R05639
Rhea entry RHEA:18561.
